MNXR196159: reaction in the MetaNetX namespace

Reaction: 2-aminobut-2-enoate (MNXM1368150) + L-cysteine (MNXM738068) = L,L-cystathionine (MNXM319)
Mass and charge balanced.

The same reaction in each source database:
- Rhea 24910: L,L-cystathionine = 2-aminobut-2-enoate + L-cysteine
